3S-all-trans-3-hydroxyretinol-RBPs (cpd22098) in ModelSEED biochemistry

formula C20H30O2R, charge 0; SMILES *~OC/C=C(C)/C=C/C=C(C)/C=C/C1=C(C)C[C@H](O)CC1(C)C

Synonyms: a (3S)-all-trans-3-hydroxyretinol-[retinoid-binding protein]

MetaCyc 3S-all-trans-3-hydroxyretinol-RBPs

Formed in:
- 3R-all-trans-3-hydroxyretinol-RBPs <=> 3S-all-trans-3-hydroxyretinol-RBPs (rxn23623, EC 5.1.2.-)
Consumed in:
- 3S-all-trans-3-hydroxyretinol-RBPs <=> 3S-11-cis-3-hydroxyretinol-RBPs (rxn23617, EC 5.3.3.-)